Ortholog: rifamycin polyketide synthase modules 9 and 10
KEGG ortholog K15673
Symbol: rifE

Pathways
  Biosynthesis of ansamycins (map01051)
  Type I polyketide structures (map01052)

Functional classification
  KEGG Orthology (KO) > Brite Hierarchies > Protein families: metabolism > Polyketide biosynthesis proteins
  Polyketide biosynthesis proteins > Polyketide synthase (PKS) > Modular type I PKS > cis-AT PKS > Rifamycin PKS

References
  Zhao W et al. Complete genome sequence of the rifamycin SV-producing Amycolatopsis mediterranei U32 revealed its genetic characteristics in phylogeny and metabolism. Cell Res 20:1096-108 (2010) doi:10.1038/cr.2010.87
  August PR et al. Biosynthesis of the ansamycin antibiotic rifamycin: deductions from the molecular analysis of the rif biosynthetic gene cluster of Amycolatopsis mediterranei S699. Chem Biol 5:69-79 (1998) PMID:9512878
